MNXR179397: RIBULP3EPIM-RXN

Reaction: L-xylulose 5-phosphate (MNXM1238) = D-ribulose 5-phosphate (MNXM145)
Mass and charge balanced.
Compounds:
- L-xylulose 5-phosphate (MNXM1238; chebi:57829), C5H9O8P, charge -2, SMILES O=C(CO)[C@H](O)[C@@H](O)COP(=O)([O-])[O-]
- D-ribulose 5-phosphate (MNXM145; chebi:58121), C5H9O8P, charge -2, SMILES O=C(CO)[C@H](O)[C@H](O)COP(=O)([O-])[O-]

The same reaction in each source database:
- ModelSEED rxn30768 (RIBULP3EPIM-RXN; reac_622): D-Ribulose5-phosphate = L-Xylulose 5-phosphate
